Pathway figure: CoA‐dependent activation of mitochondrial acyl carrier protein links four neurodegenerative diseases
Paper: CoA‐dependent activation of mitochondrial acyl carrier protein links four neurodegenerative diseases. Roald A Lambrechts, et al. EMBO Mol Med. 2019 Dec;11(12):e10488. PMC6895606, Figure 1
Automatic matches of the figure's words to Homo sapiens gene names (unchecked): PPCS, PPCDC, COASY, MECR, LIAS

Caption: A De novo biosynthesis pathway of coenzyme A (CoA) is a pathway during which CoA is produced. Vitamin B5 is taken up by cells and converted into CoA by the action of five enzymatic reactions (Leonardi et al, ; Strauss, ). These are carried out by pantothenate kinase (PANK), phosphopantothenoylcysteine synthetase (PPCS), phosphopantothenoylcysteine decarboxylase (PPCDC), phosphopantetheine adenylyltransferase (PPAT), and dephospho‐CoA kinase (DPCK), respectively. In Drosophila melanogaster, mice, and humans, PPAT and DPCK enzyme activities are carried out by a single bifunctional protein, CoA synthase or COASY. Abbreviations of the enzymes are provided. The starting product vitamin B5/pantothenate, the intermediate, 4′‐phosphopantetheine, and the final product CoA are depicted. PKAN and CoPAN are inherited recessive diseases caused by homozygous mutations in PANK2 and COASY, respectively.BFormation of holo‐mtACP (active form of mitochondrial acyl carrier protein) is a CoA consuming metabolic reaction (Beld et al, ). 4′‐phosphopantetheinylation of inactive apo‐mtACP is required to produce the active holo‐mtACP form. During this process, CoA serves as the source for the 4′‐phosphopantetheinylation, and hereby, a CoA molecule is degraded and adenosine 3′–5′‐biphosphate is released. Holo‐mtACP plays a key role in mitochondrial fatty acid synthesis, which can be visualized in (C).CFatty acid synthesis is a metabolic pathway in which CoA is re‐used (Kastaniotis et al, ). Mitochondrial fatty acid synthesis (mtFASII) is required for the synthesis of lipoic acid, a pathway that is dependent on the activity of holo‐mtACP. In this pathway, malonic acid is converted to malonyl‐CoA, which requires holo‐mtACP (or NDUFABI in humans) for the formation of malonyl‐holo‐ACP as well as for subsequent downstream steps. Mitochondrial Enoyl‐[acyl‐carrier‐protein] reductase (MECR, defective enzyme in MEPAN) is required for the formation of acyl‐holo‐mtACP as indicated. Via this pathway lipoic acid is formed from octanoyl‐holo‐mtACP by lipoic acid synthetase (LIAS). This product is then required for the formation of lipoylated pyruvate dehydrogenase (PDH), lipoylated α‐ketoglutarate dehydrogenase (αKGDH), lipoylated branched‐chain alpha‐keto acid dehydrogenase (BCKDH), and lipoylated glycine cleavage system (GCV). Lipoylation of the above‐mentioned proteins is necessary for catalysis of their respective reactions to occur.DFatty acid (FA) degradation or β‐oxidation is an example of a degradation pathway in which CoA is re‐used. The starting mitochondrial precursor acyl‐carnitine, the intermediates, and the end product of this pathway are indicated, as well as reactions in which CoA is required (but not consumed) and released.EIn the glycolysis and TCA cycle, CoA is re‐used. Pyruvate dehydrogenase (PDH) catalyzes the oxidative decarboxylation of pyruvate to produce acetyl that is coupled to CoA to produce acetyl‐CoA. Impaired function of this enzyme leads to PDH‐E2 deficiency. The product of the PDH reaction, acetyl‐CoA, is the fuel for the TCA cycle which is also a CoA re‐using pathway as indicated. OAA: oxaloacetate.
